Protein: TIFA (TRAF interacting protein with forkhead associated domain)
Species: Homo sapiens
Database: PhosphoSitePlus regulatory sites
UniProt: Q96CG3

Modified sites with a known effect (2):
- T9 phosphorylation: TSFEDADtEETVTCL | function: activity, induced; molecular association, regulation; ubiquitination; intracellular localization; protein conformation; phosphorylation | process: signaling pathway regulation | protein binding: TIFA (induced); TRAF2 (induced); CASP1 (induced); TRAF6 (induced) | note: induces IKK and JNK phosphorylation; oligomerization; TIFA oligomerization; activates TRAF6-dependent NF-kB signalling; pThr9 for TIFA oligomerization around DNA damage sites could enhance the efficiency of NEMO ubiquitination upon genotoxic stress.; aggregation; TIFA oligomerization, promote the assembly of NLRP3 inflammasome;  p65 translocation and TIFAsome formation; regulates ADP-heptose signaling | PMID 26389808; 27965388; 28069801; 28514661; 28877472; 29581234; 30111836; 36098982
- T177 phosphorylation: SSQSSSPtEMDENES | function: molecular association, regulation; phosphorylation | process: signaling pathway regulation | protein binding: TRAF6 (disrupted) | note: inhibits IKK and MAPK phosporylation; regulates ADP-heptose signaling | PMID 36098982
